Regulator: Mir-615-5p
Type: microRNA
Organism: Homo sapiens
Identifier: URS00004D8280_9606

Targets:
- Mir-615-5p (microRNA) destabilizes TMIGD2 by post transcriptional regulation. PMID 39789663